1-octadecanoyl-2-hexadecanoyl-sn-glycero-3-phosphocholine (cpd40532) in ModelSEED biochemistry

formula C42H84NO8P, charge 0; SMILES CCCCCCCCCCCCCCCCCC(=O)OC[C@H](COP(=O)([O-])OCC[N+](C)(C)C)OC(=O)CCCCCCCCCCCCCCC; InChIKey BYSIMVBIJVBVPA-RRHRGVEJSA-N

Synonyms: (2R)-2-(hexadecanoyloxy)-3-(octadecanoyloxy)propyl 2-(trimethylazaniumyl)ethyl phosphate; (2R)-2-(palmitoyloxy)-3-(stearoyloxy)propyl 2-(trimethylazaniumyl)ethyl phosphate; 1-C18:0-2-C16:0-phosphatidylcholine; PC(18:0/16:0); Phosphatidylcholine(18:0/16:0)

ChEBI 75026

Formed in:
- Palmitoyl-CoA + 1-18:0-lysoPC <=> CoA + 1-octadecanoyl-2-hexadecanoyl-sn-glycero-3-phosphocholine (rxn50671)
Consumed in:
- 1,2-(9Z-octadecenoyl)-sn-glycero-3-phosphoethanolamine + 1-octadecanoyl-2-hexadecanoyl-sn-glycero-3-phosphocholine <=> H+ + 2-hexadecanoyl-sn-glycero-3-phosphocholine + N-octadecanoyl-1,2-di-(9Z-octadecenoyl)-sn-glycero-3-phosphoethanolamine (rxn53854)
- H2O + 1-octadecanoyl-2-hexadecanoyl-sn-glycero-3-phosphocholine => H+ + Palmitate + 1-18:0-lysoPC (rxn54097)
- H2O + 1-octadecanoyl-2-hexadecanoyl-sn-glycero-3-phosphocholine => H+ + ocdca + 2-hexadecanoyl-sn-glycero-3-phosphocholine (rxn54098)